References for The Pore-forming Dermcidin (Dermcidin) Family (TC 1.C.108)
============================================================

Song, C., B.L. de Groot, and M.S.P. Sansom. (2019). Lipid Bilayer Composition Influences the Activity of the Antimicrobial Peptide Dermcidin Channel. Biophys. J. 116: 1658-1666.
Song, C., C. Weichbrodt, E.S. Salnikov, M. Dynowski, B.O. Forsberg, B. Bechinger, C. Steinem, B.L. de Groot, U. Zachariae, and K. Zeth. (2013). Crystal structure and functional mechanism of a human antimicrobial membrane channel. Proc. Natl. Acad. Sci. USA 110: 4586-4591.
Zeth, K. and E. Sancho-Vaello. (2017). The Human Antimicrobial Peptides Dermcidin and LL-37 Show Novel Distinct Pathways in Membrane Interactions. Front Chem 5: 86.